Category: cytokine
Organism: Homo sapiens
Source: Baccin2019, subclass

Members (79):
1. A0A087WWS6, AREG, BMP10, BMP15, BMP2, BMP4, BMP5, BMP6, BMP7, CD40LG, CD70, CLCF1, CNTF, CSF1, CSF2, CSF3, CTF1, EBI3, EDN1, FASLG, FGF2, GDF11, GDF2, GDF5, GDF6, GDF7, GDF9, GPI, GREM1, IFNA10, IFNA13, IFNA14, IFNA16, IFNA17, IFNA2, IFNA21, IFNA4, IFNA5, IFNA6, IFNA7, IFNA8, IFNB1, IFNG, IFNL1, IFNL2, IFNL3, INHA, INHBA, INHBB, INHBC
2. KITLG, LEFTY1, LEFTY2, LIF, LTA, LTB, MSTN, NDP, NODAL, OSM, SCGB3A1, TGFB1, TGFB2, TIMP1, TNF, TNFSF10, TNFSF11, TNFSF12, TNFSF13B, TNFSF14, TNFSF18, TNFSF4, TNFSF8, TNFSF9, TSLP, WNT1, WNT2, WNT5A, WNT7A